amlexanox
Rattus norvegicus, Comparative Toxicogenomics Database, MeSH C045742

Effects on cell and tissue processes:
- amlexanox results in decreased histamine secretion mediated by immunoglobulin, in Mast Cells (PMID 2433225)
- [amlexanox results in decreased histamine secretion mediated by immunoglobulin] which results in increased abundance of Cyclic AMP, in Mast Cells (PMID 2433225)
